Organism: Mus musculus

Receptors in cell-cell communication lists:
1. Il1rap (Interleukin-1 receptor accessory protein): listed by OmniPath ligrecextra; stimulation; PMID 14734551
2. Il1rl2 (Interleukin-1 receptor-like 2): listed by OmniPath ligrecextra; stimulation; PMID 11466363, 25673295
3. Il36rn (Interleukin-36 receptor antagonist protein): listed by OmniPath ligrecextra; PMID 25673295

Ligand: Q3U0P4